Phenytoin
Mus musculus, Comparative Toxicogenomics Database, MeSH D010672

Phenytoin results in decreased expression of mRNA:
- Abca1, Abcg1, Ablim1, Il6ra, Pafah1b1, Pafah1b2, Pon1, Rhoa, Scarb1, Sdc4, Zap70 (PMID 15136057)
- Afp, Cdk1, Cer1, Myc, Nes, Nrcam, Wnt3 (PMID 26272751)
- Bcl2, Cdh2, Emx2, Jun, Pax3, Rara, Tgfb2 (PMID 9118846)
- Fasl, Foxp3, Gata3, Tbx21, Tlr4, Tlr9 (PMID 23986454)
- Ntf3, Tgfb1, Wnt1 (PMID 7841657)
- Syn1, Syp (PMID 27413119)
- Hoxa2 (PMID 10789828)

Phenytoin results in increased expression of mRNA:
- Apoa1, Apoa4, Apoe, Lcat, Pltp (PMID 15136057)
- Hdac7, Kdr, Mesp1, Myo1e, Shh (PMID 26272751)
- Igf2, Rara, Rarb, Rarg, Tgfa (PMID 9988880)
- Bmp4, Ihh, Ptch1, Tgfb1 (PMID 16141649)
- Il6, S100a9, Tlr2 (PMID 23986454)
- Ahr, Cyp3a11 (PMID 17505019)
- Ar, Esr1 (PMID 19490052)
- Cyp2c29 (PMID 15155833)
- Cyp2c37 (PMID 16936065)
- Cyp3a13 (PMID 19903449)
- Rbp2 (PMID 9118846)

Phenytoin results in increased expression of protein:
- Ar, Cyp2b9, Cyp3a11 (PMID 19226368)
- Cyp2c29 (PMID 12051692)
- Cyp2c29 (PMID 19903449)
- Esr1 (PMID 19490052)
- Pou3f1 (PMID 12781989)

Phenytoin results in increased activity of protein:
- Ache (PMID 16946593)
- Ar (PMID 19490052)
- Por (PMID 12051692)
- Rela (PMID 15322231)
- Ugt1a1 (PMID 27413119)

Phenytoin affects the expression of mRNA:
- Cyp2c29, Cyp2c37 (PMID 19136022)
- Col1a2 (PMID 24704097)

Phenytoin results in decreased expression of protein:
- Cyp2b10 (PMID 19226368)
- Hoxa2 (PMID 10789828)
- Ifng (PMID 10982153)

Phenytoin results in decreased activity of protein:
- Glul (PMID 10323596)
- Gusb (PMID 6696821)

Interactions in context:
- ABCB1A protein results in increased transport of Phenytoin (PMID 17045309)
- ABCB1B protein affects the abundance of Phenytoin (PMID 12122045)
- CYP3A11 protein affects the reaction [Phenytoin results in increased expression of AHR mRNA] (PMID 17505019)
- [Monocrotaline co-treated with Rifampin co-treated with Phenytoin co-treated with PRKDC] results in increased expression of ANXA5 mRNA (PMID 21224054)
- [Phenytoin co-treated with Prednisolone] results in increased expression of AR protein (PMID 19490052)
- [Monocrotaline co-treated with Rifampin co-treated with Phenytoin co-treated with PRKDC] results in decreased expression of ATM mRNA (PMID 21224054)
- [Monocrotaline co-treated with Rifampin co-treated with Phenytoin co-treated with PRKDC] results in decreased expression of ATM protein (PMID 21224054)
- [Monocrotaline co-treated with Rifampin co-treated with Phenytoin co-treated with PRKDC] results in increased expression of BAX mRNA (PMID 21224054)
- [Monocrotaline co-treated with Rifampin co-treated with Phenytoin co-treated with PRKDC] results in increased expression of BCL2L1 mRNA (PMID 21224054)
- [Monocrotaline co-treated with Rifampin co-treated with Phenytoin co-treated with PRKDC] results in decreased expression of CCND1 mRNA (PMID 21224054)
- [Monocrotaline co-treated with Rifampin co-treated with Phenytoin co-treated with PRKDC] results in increased expression of CCNG1 mRNA (PMID 21224054)
- [Monocrotaline co-treated with Rifampin co-treated with Phenytoin co-treated with PRKDC] results in increased expression of CDKN1A mRNA (PMID 21224054)
- [Monocrotaline co-treated with Rifampin co-treated with Phenytoin co-treated with PRKDC] results in increased expression of CDKN1A protein (PMID 21224054)
- [Monocrotaline co-treated with Rifampin co-treated with Phenytoin co-treated with PRKDC] results in decreased expression of CHEK2 mRNA (PMID 21224054)
- [Monocrotaline co-treated with Rifampin co-treated with Phenytoin co-treated with PRKDC] results in increased expression of CXCL10 mRNA (PMID 21224054)
- Alprostadil inhibits the reaction [[Phenytoin co-treated with Buthionine Sulfoximine] results in increased expression of CXCL2 mRNA] (PMID 23986454)
- [Phenytoin co-treated with Buthionine Sulfoximine] results in increased expression of CXCL2 mRNA (PMID 23986454)
- [Monocrotaline co-treated with Rifampin co-treated with Phenytoin co-treated with PRKDC] results in decreased expression of CYP1B1 mRNA (PMID 21224054)
- [Monocrotaline co-treated with Rifampin co-treated with Phenytoin co-treated with PRKDC] results in decreased expression of CYP2A5 mRNA (PMID 21224054)
- [Monocrotaline co-treated with Rifampin co-treated with Phenytoin co-treated with PRKDC] results in increased expression of CYP2B10 mRNA (PMID 21224054)
- [Monocrotaline co-treated with Rifampin co-treated with Phenytoin co-treated with PRKDC] results in decreased expression of CYP2B9 mRNA (PMID 21224054)
- NR1I3 protein affects the reaction [Phenytoin results in increased expression of CYP2C29 mRNA] (PMID 15155833)
- [Phenytoin results in decreased activity of CYP2C29 protein] which results in decreased reduction of and results in decreased oxidation of 9-anthraldehyde (PMID 21766881)
- NR1I3 protein affects the reaction [Phenytoin results in increased expression of CYP2C37 mRNA] (PMID 16936065)
- [Monocrotaline co-treated with Rifampin co-treated with Phenytoin co-treated with PRKDC] results in increased expression of CYP3A11 mRNA (PMID 21224054)
- [Monocrotaline co-treated with Rifampin co-treated with Phenytoin co-treated with PRKDC] results in increased expression of CYP3A4 protein (PMID 21224054)
- [Monocrotaline co-treated with Rifampin co-treated with Phenytoin co-treated with PRKDC] results in decreased expression of CYP4A10 mRNA (PMID 21224054)
- [Monocrotaline co-treated with Rifampin co-treated with Phenytoin co-treated with PRKDC] results in decreased expression of CYP4A14 mRNA (PMID 21224054)
- [Monocrotaline co-treated with Rifampin co-treated with Phenytoin co-treated with PRKDC] results in decreased expression of CYP7A1 mRNA (PMID 21224054)
- [Monocrotaline co-treated with Rifampin co-treated with Phenytoin co-treated with PRKDC] results in increased expression of DDIT3 mRNA (PMID 21224054)
- [Monocrotaline co-treated with Rifampin co-treated with Phenytoin co-treated with PRKDC] results in decreased expression of DNAJA1 mRNA (PMID 21224054)
- [Monocrotaline co-treated with Rifampin co-treated with Phenytoin co-treated with PRKDC] results in increased expression of E2F1 mRNA (PMID 21224054)
- [Monocrotaline co-treated with Rifampin co-treated with Phenytoin co-treated with PRKDC] results in decreased expression of EGR1 mRNA (PMID 21224054)
- [Monocrotaline co-treated with Rifampin co-treated with Phenytoin co-treated with PRKDC] results in decreased expression of FASL mRNA (PMID 21224054)
- [Phenytoin co-treated with Buthionine Sulfoximine] results in decreased expression of FASL mRNA (PMID 23986454)
- [Monocrotaline co-treated with Rifampin co-treated with Phenytoin co-treated with PRKDC] results in decreased expression of FMO1 mRNA (PMID 21224054)
- [Monocrotaline co-treated with Rifampin co-treated with Phenytoin co-treated with PRKDC] results in decreased expression of FMO4 mRNA (PMID 21224054)
- [Phenytoin co-treated with Buthionine Sulfoximine] results in decreased expression of FOXP3 mRNA (PMID 23986454)
- G6PDX protein affects the susceptibility to Phenytoin (PMID 10627286)
- [Monocrotaline co-treated with Rifampin co-treated with Phenytoin co-treated with PRKDC] results in increased expression of GADD45A mRNA (PMID 21224054)
- [Phenytoin co-treated with Buthionine Sulfoximine] results in decreased expression of GATA3 mRNA (PMID 23986454)
- [Monocrotaline co-treated with Rifampin co-treated with Phenytoin co-treated with PRKDC] results in increased expression of GPX2 mRNA (PMID 21224054)
- [Monocrotaline co-treated with Rifampin co-treated with Phenytoin co-treated with PRKDC] results in increased expression of GSTM1 protein (PMID 21224054)
- [Monocrotaline co-treated with Rifampin co-treated with Phenytoin co-treated with PRKDC] results in increased expression of GSTM3 mRNA (PMID 21224054)
- Phenytoin inhibits the reaction [Misonidazole results in increased activity of GUSB protein] (PMID 6696821)
- [Phenytoin co-treated with Buthionine Sulfoximine] results in increased secretion of HMGB1 protein (PMID 23986454)
- [Monocrotaline co-treated with Rifampin co-treated with Phenytoin co-treated with PRKDC] results in increased expression of HMOX1 mRNA (PMID 21224054)
- [Monocrotaline co-treated with Rifampin co-treated with Phenytoin co-treated with PRKDC] results in increased expression of HSPA1L mRNA (PMID 21224054)
- [Monocrotaline co-treated with Rifampin co-treated with Phenytoin co-treated with PRKDC] results in increased expression of HSPA8 mRNA (PMID 21224054)
- [Monocrotaline co-treated with Rifampin co-treated with Phenytoin co-treated with PRKDC] results in increased expression of HSPB1 mRNA (PMID 21224054)
- [Monocrotaline co-treated with Rifampin co-treated with Phenytoin co-treated with PRKDC] results in decreased expression of HSPD1 mRNA (PMID 21224054)
- [Monocrotaline co-treated with Rifampin co-treated with Phenytoin co-treated with PRKDC] results in decreased expression of HSPE1 mRNA (PMID 21224054)
- [Phenytoin co-treated with Buthionine Sulfoximine] results in increased secretion of IL17A protein (PMID 23986454)
- [Monocrotaline co-treated with Rifampin co-treated with Phenytoin co-treated with PRKDC] results in decreased expression of IL18 mRNA (PMID 21224054)
- [Monocrotaline co-treated with Rifampin co-treated with Phenytoin co-treated with PRKDC] results in decreased expression of IL1B mRNA (PMID 21224054)
- [Phenytoin co-treated with Buthionine Sulfoximine] results in increased expression of IL1B mRNA (PMID 23986454)
- [Phenytoin co-treated with Buthionine Sulfoximine] results in increased secretion of IL1B protein (PMID 23986454)
- [Phenytoin co-treated with Buthionine Sulfoximine] results in increased expression of IL23A mRNA (PMID 23986454)
- [Monocrotaline co-treated with Rifampin co-treated with Phenytoin co-treated with PRKDC] results in increased expression of IL6 mRNA (PMID 21224054)
- [Phenytoin co-treated with Buthionine Sulfoximine] results in increased expression of IL6 mRNA (PMID 23986454)
- [Monocrotaline co-treated with Rifampin co-treated with Phenytoin co-treated with PRKDC] results in increased expression of MDM2 mRNA (PMID 21224054)
- [Monocrotaline co-treated with Rifampin co-treated with Phenytoin co-treated with PRKDC gene mutant form] results in increased expression of MKI67 protein (PMID 21224054)
- [Phenytoin co-treated with Buthionine Sulfoximine] results in increased expression of NLRP3 mRNA (PMID 23986454)
- [Monocrotaline co-treated with Rifampin co-treated with Phenytoin co-treated with PRKDC] results in increased expression of NOS2 mRNA (PMID 21224054)
- [cyprodime binds to and results in decreased activity of OPRM1 protein] which results in decreased susceptibility to Phenytoin (PMID 7870991)
- [Monocrotaline co-treated with Rifampin co-treated with Phenytoin co-treated with PRKDC] results in decreased expression of RAD50 mRNA (PMID 21224054)
- [Monocrotaline co-treated with Rifampin co-treated with Phenytoin co-treated with PRKDC] results in decreased expression of TNFSF10 mRNA (PMID 21224054)
- [Monocrotaline co-treated with Rifampin co-treated with Phenytoin co-treated with PRKDC] results in decreased expression of TRADD mRNA (PMID 21224054)
- [Monocrotaline co-treated with Rifampin co-treated with Phenytoin co-treated with PRKDC] results in decreased expression of XRCC4 mRNA (PMID 21224054)
- [Monocrotaline co-treated with Rifampin co-treated with Phenytoin co-treated with PRKDC] results in increased expression of SERPINE1 mRNA (PMID 21224054)
- [Monocrotaline co-treated with Rifampin co-treated with Phenytoin co-treated with PRKDC] results in increased expression of UNG mRNA (PMID 21224054)
- PRKDC gene mutant form results in increased susceptibility to [Rifampin co-treated with Phenytoin co-treated with Monocrotaline] (PMID 21224054)
- [Phenytoin co-treated with Buthionine Sulfoximine] results in increased expression of S100A8 mRNA (PMID 23986454)
- [Phenytoin co-treated with Buthionine Sulfoximine] results in increased expression of S100A9 mRNA (PMID 23986454)
- Thyroxine inhibits the reaction [Phenytoin results in decreased expression of SYN1 mRNA] (PMID 27413119)
- Thyroxine inhibits the reaction [Phenytoin results in decreased expression of SYP mRNA] (PMID 27413119)
- [Phenytoin co-treated with Buthionine Sulfoximine] results in decreased expression of TBX21 mRNA (PMID 23986454)
- [Phenytoin co-treated with Buthionine Sulfoximine] results in increased expression of TLR2 mRNA (PMID 23986454)
- [Phenytoin co-treated with Buthionine Sulfoximine] results in decreased expression of TLR4 mRNA (PMID 23986454)
- [Phenytoin co-treated with Buthionine Sulfoximine] results in decreased expression of TLR9 mRNA (PMID 23986454)

Effects on cell and tissue processes:
- Chloramphenicol inhibits the reaction [Phenytoin results in increased androgen metabolic process], in Liver (PMID 19903449)
- Chloramphenicol inhibits the reaction [Phenytoin results in increased androgen metabolic process], in Brain, Microsomes (PMID 19226368)
- Chloramphenicol inhibits the reaction [[Phenytoin results in increased androgen metabolic process] which results in increased abundance of Hydroxytestosterones], in Brain, Microsomes (PMID 19226368)
- Chloramphenicol inhibits the reaction [[Phenytoin results in increased androgen metabolic process] which results in increased hydroxylation of Testosterone], in Liver (PMID 19903449)
- Chloramphenicol inhibits the reaction [[Phenytoin results in increased androgen metabolic process] which results in increased hydroxylation of Testosterone], in Brain, Microsomes (PMID 19226368)
- Ketoconazole inhibits the reaction [Phenytoin results in increased androgen metabolic process], in Liver (PMID 19903449)
- Ketoconazole inhibits the reaction [Phenytoin results in increased androgen metabolic process], in Brain, Microsomes (PMID 19226368)
- Ketoconazole inhibits the reaction [[Phenytoin results in increased androgen metabolic process] which results in increased abundance of Hydroxytestosterones], in Brain, Microsomes (PMID 19226368)
- Ketoconazole inhibits the reaction [[Phenytoin results in increased androgen metabolic process] which results in increased hydroxylation of Testosterone], in Liver (PMID 19903449)
- Ketoconazole inhibits the reaction [[Phenytoin results in increased androgen metabolic process] which results in increased hydroxylation of Testosterone], in Brain, Microsomes (PMID 19226368)
- [NAD co-treated with NADP deficiency] inhibits the reaction [Phenytoin results in increased androgen metabolic process], in Brain, Microsomes (PMID 19226368)
- [NAD co-treated with NADP deficiency] inhibits the reaction [[Phenytoin results in increased androgen metabolic process] which results in increased abundance of Hydroxytestosterones], in Brain, Microsomes (PMID 19226368)
- [NAD co-treated with NADP deficiency] inhibits the reaction [[Phenytoin results in increased androgen metabolic process] which results in increased hydroxylation of Testosterone], in Brain, Microsomes (PMID 19226368)
- N-benzyl-1-aminobenzotriazole inhibits the reaction [Phenytoin results in increased androgen metabolic process], in Brain, Microsomes (PMID 19226368)
- N-benzyl-1-aminobenzotriazole inhibits the reaction [[Phenytoin results in increased androgen metabolic process] which results in increased abundance of Hydroxytestosterones], in Brain, Microsomes (PMID 19226368)
- N-benzyl-1-aminobenzotriazole inhibits the reaction [[Phenytoin results in increased androgen metabolic process] which results in increased hydroxylation of Testosterone], in Brain, Microsomes (PMID 19226368)
- Nifedipine inhibits the reaction [Phenytoin results in increased androgen metabolic process], in Liver (PMID 19903449)
- Nifedipine inhibits the reaction [Phenytoin results in increased androgen metabolic process], in Brain, Microsomes (PMID 19226368)
- Nifedipine inhibits the reaction [[Phenytoin results in increased androgen metabolic process] which results in increased abundance of Hydroxytestosterones], in Brain, Microsomes (PMID 19226368)
- Nifedipine inhibits the reaction [[Phenytoin results in increased androgen metabolic process] which results in increased hydroxylation of Testosterone], in Liver (PMID 19903449)
- Nifedipine inhibits the reaction [[Phenytoin results in increased androgen metabolic process] which results in increased hydroxylation of Testosterone], in Brain, Microsomes (PMID 19226368)
- Orphenadrine inhibits the reaction [Phenytoin results in increased androgen metabolic process], in Liver (PMID 19903449)
- Orphenadrine inhibits the reaction [Phenytoin results in increased androgen metabolic process], in Brain, Microsomes (PMID 19226368)
- Orphenadrine inhibits the reaction [[Phenytoin results in increased androgen metabolic process] which results in increased abundance of Hydroxytestosterones], in Brain, Microsomes (PMID 19226368)
- Orphenadrine inhibits the reaction [[Phenytoin results in increased androgen metabolic process] which results in increased hydroxylation of Testosterone], in Liver (PMID 19903449)
- Orphenadrine inhibits the reaction [[Phenytoin results in increased androgen metabolic process] which results in increased hydroxylation of Testosterone], in Brain, Microsomes (PMID 19226368)
- Phenytoin results in increased androgen metabolic process, in Liver (PMID 19903449)
- Phenytoin results in increased androgen metabolic process, in Brain, Microsomes (PMID 19226368)
- [Phenytoin results in increased androgen metabolic process] which results in increased abundance of Hydroxytestosterones, in Brain, Microsomes (PMID 19226368)
- [Phenytoin results in increased androgen metabolic process] which results in increased hydroxylation of Testosterone, in Liver (PMID 19903449)
- [Phenytoin results in increased androgen metabolic process] which results in increased hydroxylation of Testosterone, in Brain, Microsomes (PMID 19226368)
- Phenytoin results in increased apoptotic process, in Palate, Mesenchymal Stem Cells, Cells, Cultured (PMID 21312240)
- [Plant Extracts co-treated with Phenytoin] results in decreased apoptotic process, in Palate, Mesenchymal Stem Cells, Cells, Cultured (PMID 21312240)
- Phenytoin results in decreased cell migration, in Cerebellar Cortex, Neurons (PMID 27413119)
- Thyroxine inhibits the reaction [Phenytoin results in decreased cell migration], in Cerebellar Cortex, Neurons (PMID 27413119)
- Phenytoin results in decreased cell population proliferation, in Palate, Mesenchymal Stem Cells, Cells, Cultured (PMID 21312240)
- [Plant Extracts co-treated with Phenytoin] results in increased cell population proliferation, in Palate, Mesenchymal Stem Cells, Cells, Cultured (PMID 21312240)
- Phenytoin results in increased cellular response to DNA damage stimulus, in Liver (PMID 29777724)
- Phenytoin results in decreased cerebellum development, in Cerebellar Cortex, Neurons (PMID 27413119)
- Phenytoin inhibits the reaction [decamethrin results in increased monoatomic ion transport], in Nervous System, Cell Line, Tumor (PMID 2167745)
- Ketoconazole inhibits the reaction [Phenytoin results in increased xenobiotic metabolic process], in Liver (PMID 19903449)
- Ketoconazole inhibits the reaction [[Phenytoin results in increased xenobiotic metabolic process] which results in decreased alkylation of benzyloxyresorufin], in Liver (PMID 19903449)
- NAD inhibits the reaction [Phenytoin results in increased xenobiotic metabolic process], in Liver (PMID 19903449)
- NAD inhibits the reaction [[Phenytoin results in increased xenobiotic metabolic process] which results in decreased alkylation of benzyloxyresorufin], in Liver (PMID 19903449)
- N-benzyl-1-aminobenzotriazole inhibits the reaction [Phenytoin results in increased xenobiotic metabolic process], in Liver (PMID 19903449)
- N-benzyl-1-aminobenzotriazole inhibits the reaction [[Phenytoin results in increased xenobiotic metabolic process] which results in decreased alkylation of benzyloxyresorufin], in Liver (PMID 19903449)
- Nifedipine inhibits the reaction [Phenytoin results in increased xenobiotic metabolic process], in Liver (PMID 19903449)
- Nifedipine inhibits the reaction [[Phenytoin results in increased xenobiotic metabolic process] which results in decreased alkylation of benzyloxyresorufin], in Liver (PMID 19903449)
- Orphenadrine inhibits the reaction [Phenytoin results in increased xenobiotic metabolic process], in Liver (PMID 19903449)
- Orphenadrine inhibits the reaction [[Phenytoin results in increased xenobiotic metabolic process] which results in decreased alkylation of benzyloxyresorufin], in Liver (PMID 19903449)
- Phenytoin results in increased xenobiotic metabolic process, in Liver (PMID 19903449)
- [Phenytoin results in increased xenobiotic metabolic process] which results in decreased alkylation of 7-methoxyresorufin, in Liver (PMID 19903449)
- [Phenytoin results in increased xenobiotic metabolic process] which results in decreased alkylation of benzyloxyresorufin, in Liver (PMID 19903449)
- Sulfaphenazole inhibits the reaction [Phenytoin results in increased xenobiotic metabolic process], in Liver (PMID 19903449)
- Sulfaphenazole inhibits the reaction [[Phenytoin results in increased xenobiotic metabolic process] which results in decreased alkylation of benzyloxyresorufin], in Liver (PMID 19903449)
